Klf9 (MGI:MGI:1333856)
Organism: Mus musculus
Type: Gene Ontology causal activity model

Annotated activities:
- Klf9 has DNA binding [PMID 15820306]
- Klf9 acts causally upstream of or within progesterone receptor signaling pathway [PMID 15117941]
- Klf9 acts causally upstream of or within embryo implantation [PMID 15117941]
- Klf9 acts causally upstream of or within regulation of DNA-templated transcription [PMID 15117941]
Other statements:
- Klf9 (located in nucleus) [PMID 15117941]